# BCHE
Type: protein
Organism: Homo sapiens
Identifier: P06276
Protein name: Cholinesterase

Curated causal relations that act on it:
1. Pyridostigmine (chemical) down-regulates the activity of BCHE by chemical inhibition.
  Evidence (PMID 20627738; in vitro): The compounds 3-[(dimethylamino)carboxyl]oxy]-N,N,N-trimethylammonium methyl sulfate, better known as neostigmine methyl sulfate (3),1 and 3-[(dimethylcarbamoyl)oxy]-1-methylpyridinium bromide, pyridostigmine bromide (4)2 (Figure 1) are well known peripheral cholinesterase inhibitors
2. HIPK2 (Homeodomain-interacting protein kinase 2) down-regulates the quantity of BCHE by phosphorylation.
  Evidence (PMID 25210797; Homo sapiens): As shown in XREF_FIG, HIPK2 overexpression strongly reduced Myc-Che-1 levels, whereas it produced little effect on Che-1 T144A expression. Notably, we found that HIPK2 phosphorylates a specific residue of Che-1, which is required for its interaction with Pin1 and for its degradation through the proteasome pathway.